MNXR193906: acyl-[acyl-carrier protein]--UDP-2-acetamido-3-amino-2,3-dideoxy-alpha-D-glucopyranose N-acyltransferase

Reaction: UDP-2-acetamido-3-amino-2,3-dideoxy-alpha-D-glucopyranose + a (3R)-3-hydroxyacyl-[acyl-carrier protein] = a UDP-2-acetamido-2,3-dideoxy-3-{[(3R)-3-hydroxyacyl]amino}-alpha-D-glucopyranose + a soluble [acyl-carrier protein]
Not balanced or not checked.
Compounds:
- UDP-2-acetamido-3-amino-2,3-dideoxy-alpha-D-glucopyranose (MNXM1132917; chebi:184123), C17H27N4O16P2, charge -1, SMILES CC(=O)N[C@H]1[C@@H](OP(=O)([O-])OP(=O)([O-])OC[C@H]2O[C@@H](N3C=CC(=O)NC3=O)[C@H](O)[C@@H]2O)O[C@H](CO)[C@@H](O)[C@@H]1[NH3+]
- a (3R)-3-hydroxyacyl-[acyl-carrier protein] (MNXM738487; metacycM:OH-ACYL-ACP), C18H30N3O10PS*3, charge -1, SMILES [*]C[C@@H](O)CC(=O)SCCNC(=O)CCNC(=O)[C@H](O)C(C)(C)COP(=O)([O-])OC[C@H](N[*])C([*])=O
- a UDP-2-acetamido-2,3-dideoxy-3-{[(3R)-3-hydroxyacyl]amino}-alpha-D-glucopyranose (MNXM1134145; metacycM:CPD-24446), C21H31N4O18P2*, charge -2, SMILES [*]C[C@@H](O)CC(=O)N[C@H]1[C@H](O)[C@@H](CO)O[C@H](OP(=O)([O-])OP(=O)([O-])OC[C@H]2O[C@@H](N3C=CC(=O)NC3=O)[C@H](O)[C@@H]2O)[C@@H]1NC(C)=O
- a soluble [acyl-carrier protein] (MNXM740695; metacycM:ACP), C14H25N3O8PS*2, charge -1, SMILES [*]N[C@@H](COP(=O)([O-])OCC(C)(C)[C@@H](O)C(=O)NCCC(=O)NCCS)C([*])=O
EC numbers: 2.3.1.305 (acyl-[acyl-carrier protein]--UDP-2-acetamido-3-amino-2,3-dideoxy-alpha-D-glucopyranose N-acyltransferase)

The same reaction in each source database:
- MetaCyc RXN-22425: a (3R)-3-hydroxyacyl-[acyl-carrier protein] + UDP-2-acetamido-3-amino-2,3-dideoxy-alpha-D-glucopyranose => a UDP-2-acetamido-2,3-dideoxy-3-{[(3R)-3-hydroxyacyl]amino}-alpha-D-glucopyranose + a soluble [acyl-carrier protein]
